EC 2.4.1.35: phenol beta-glucosyltransferase

Reaction catalysed:
- UDP-glucose + a phenol = UDP + an aryl beta-D-glucoside
Other names: UDP-glucosyltransferase
Comments:
- Acts on a wide range of phenols.
Class: Transferases (EC 2.-.-.-) > Glycosyltransferases (EC 2.4.-.-) > Hexosyltransferases (EC 2.4.1.-)
